Possible Homo sapiens genes, matched automatically to the figure's text: BMP10, TGFBI, ENG, SPRED1, KLF2, PIEZO1, SMAD4, FYN, SRC, NF1, TRAF6, TRPV4, SMAD6, AXL, PTEN, RYK, TSC2, TSC1, FZD6, PDGFB, MTOR, WNT11, DAAM1, CDC42, APC, AXIN1, CLK4, AXIN2, HEY1, NRARP, FGFR2, WNT1, CCND1, NOTCH1, NOTCH4, JAG1, SFRP1, VEGFC, VEGFD, ADAM10, ADAM17, PIGF, VEGFA

Caption: A diagram of our extended model: The ANG/TIE signaling pathway is shown in gray, Shear Stress in white, Oxygen and Energy in blue, NO in turquoise, VEGF in yellow, AKT/SRC in light blue, TGF in pink, NOTCH in orange, WNT in purple, RAS/PLCγ in violet, CyclinD1 in light green, and FGF in green. Ligands are represented as hexagons, other micro-environment variables as octagons, receptors as right arrows, transcription factors as ellipses, and signal transducers as rounded rectangles. Intracellular signaling is represented in black arrows, extracellular signaling is represented with blue arrows. Activatory interactions are shown as regular arrows and inhibitory interactions are shown as blunt arrows.
Paper: A Network Model to Explore the Effect of the Micro-environment on Endothelial Cell Behavior during Angiogenesis. Nathan Weinstein, et al. Front Physiol. 2017;8:960. PMC5711888, Figure 2
Pathway figure: A Network Model to Explore the Effect of the Micro-environment on Endothelial Cell Behavior during Angiogenesis.
